RHEA:42400: protein-N(pi)-phosphohistidine--lactose phosphotransferase

Enzyme classification: EC 2.7.1.207, protein-N(pi)-phosphohistidine--lactose phosphotransferase
Equation: lactose(out) + N(pros)-phospho-L-histidyl-[protein] = lactose 6-phosphate(in) + L-histidyl-[protein]
Left side:
- lactose (outside): CHEBI:17716; formula C12H22O11, charge 0; SMILES OC[C@H]1O[C@@H](O[C@H]2[C@H](O)[C@@H](O)C(O)O[C@@H]2CO)[C@H](O)[C@@H](O)[C@H]1O
- N(pros)-phospho-L-histidyl-[protein]: GENERIC:9746; reactive part N(pros)-phospho-L-histidine residue (CHEBI:64837)
Right side:
- lactose 6-phosphate [lactose 6-phosphate(2−)] (inside): CHEBI:79080; formula C12H21O14P, charge -2; SMILES O=P([O-])([O-])OC[C@H]1O[C@@H](O[C@H]2[C@H](O)[C@@H](O)C(O)O[C@@H]2CO)[C@H](O)[C@@H](O)[C@H]1O
- L-histidyl-[protein]: GENERIC:9745; reactive part L-histidine residue (CHEBI:29979)
Reaction SMILES (left to right): OC[C@H]1O[C@@H](O[C@H]2[C@H](O)[C@@H](O)C(O)O[C@@H]2CO)[C@H](O)[C@@H](O)[C@H]1O.*N[C@@H](CC1=CN=CN1P(=O)([O-])[O-])C(*)=O>>O=P([O-])([O-])OC[C@H]1O[C@@H](O[C@H]2[C@H](O)[C@@H](O)C(O)O[C@@H]2CO)[C@H](O)[C@@H](O)[C@H]1O.*N[C@@H](CC1=CNC=N1)C(*)=O
Status: approved, transport across a membrane, chemically balanced.
Cross-references: MetaCyc RXN-15085; KEGG R04393

Enzymes curated in Swiss-Prot (13 proteins, 13 organisms):
- Lacticaseibacillus casei (Lactobacillus casei): lacE, PTS system lactose-specific EIICB component (P24400; experimental; PMID:2125053)
- Staphylococcus aureus: lacE, PTS system lactose-specific EIICB component (P11162; experimental; PMID:4684716, PMID:7737179, PMID:4567791)
- Lactococcus lactis subsp. lactis (Streptococcus lactis): lacE, PTS system lactose-specific EIICB component (P23531; by similarity)
- Staphylococcus aureus (strain COL): lacE, PTS system lactose-specific EIICB component (Q5HE15; by similarity)
- Staphylococcus aureus (strain MRSA252): lacE, PTS system lactose-specific EIICB component (Q6GEN9; by similarity)
- Staphylococcus aureus (strain MSSA476): lacE, PTS system lactose-specific EIICB component (Q6G7C4; by similarity)
- Staphylococcus aureus (strain MW2): lacE, PTS system lactose-specific EIICB component (Q7A092; by similarity)
- Staphylococcus aureus (strain Mu50 / ATCC 700699): lacE, PTS system lactose-specific EIICB component (Q931G6; by similarity)
- Staphylococcus aureus (strain N315): lacE, PTS system lactose-specific EIICB component (Q99S77; by similarity)
- Staphylococcus epidermidis (strain ATCC 12228 / FDA PCI 1200): lacE, PTS system lactose-specific EIICB component (Q8CNF7; by similarity)
- Staphylococcus epidermidis (strain ATCC 35984 / DSM 28319 / BCRC 17069 / CCUG 31568 / BM 3577 / RP62A): lacE, PTS system lactose-specific EIICB component (Q5HM40; by similarity)
- Staphylococcus haemolyticus (strain JCSC1435): lacE, PTS system lactose-specific EIICB component (Q4L869; by similarity)
- Streptococcus mutans serotype c (strain ATCC 700610 / UA159): lacE, PTS system lactose-specific EIICB component (P50976; by similarity)

Literature: PMID:2125052, PMID:11947593, PMID:7737179, PMID:2824493, PMID:6480107
